Reaction: 25-O-deacetyl-27-O-demethylrifamycin S (MNXM164174) = Rifamycin W-hemiacetal (MNXM737774)
Not balanced or not checked.

The same reaction in each source database:
- ModelSEED: H+ + Rifamycin W-hemiacetal = Demethyl-desacetyl-rifamycin S

Names: R06994

Source identifiers: ModelSEED rxn04801
MetaNetX MNXR149729
